Candidate Homo sapiens genes, from OCR of the figure and alias matching: ERBB2, EGFR, PTEN, MYC, BRCA1

Caption: A simplified signalling pathway is depicted to highlight known examples of bona fide oncogenes that are subjected to dysregulation by various mechanisms. It is clear that a signalling pathway can be disrupted at multiple points, and a variety of genomic and epigenomic alterations can contribute to this, ultimately leading to cancer.
Paper: Translating insights from the cancer genome into clinical practice. Lynda Chin, et al. Nature. 2008 Apr 3;452(7187):553-563. PMC2730524, Figure 3
Pathway figure: Translating insights from the cancer genome into clinical practice
